MNXR134301: D-Fructose 1,6-bisphosphate phosphohydrolase

Reaction: beta-D-fructose 1-phosphate + phosphate = beta-D-fructose 1,6-bisphosphate + H2O
Mass and charge balanced.
Compounds:
- beta-D-fructose 1-phosphate (MNXM1104787; chebi:138881), C6H11O9P, charge -2, SMILES O=P([O-])([O-])OC[C@@]1(O)O[C@H](CO)[C@@H](O)[C@@H]1O
- phosphate (MNXM9; chebi:43474), HO4P, charge -2, SMILES [H]OP(=O)([O-])[O-]
- beta-D-fructose 1,6-bisphosphate (MNXM1364229; chebi:32966), C6H10O12P2, charge -4, SMILES O=P([O-])([O-])OC[C@H]1O[C@](O)(COP(=O)([O-])[O-])[C@@H](O)[C@@H]1O
- H2O (WATER; mnx:WATER), H2O, charge 0, SMILES [H]O[H]
EC numbers: 3.1.3.68 (2-deoxyglucose-6-phosphatase)

The same reaction in each source database:
- ModelSEED rxn01491 (D-Fructose 1,6-bisphosphate phosphohydrolase): H2O + D-fructose-1,6-bisphosphate = Phosphate + D-fructose-1-phosphate
